Pathway: AMP biosynthesis via salvage pathway
Organism: Streptomyces avermitilis (strain ATCC 31267 / DSM 46492 / JCM 5070 / NBRC 14893 / NCIMB 12804 / NRRL 8165 / MA-4680)

Class: Purine metabolism

Sub-pathway: AMP from ADP
Step 1 of 1: Adenylate kinase, gene adk (SAV_4947), UniProt Q82DM5, EC 2.7.4.3
  AMP + ATP = 2 ADP [RHEA:12973]
  Location: Cytoplasm
  Function: Catalyzes the reversible transfer of the terminal phosphate group between ATP and AMP. Plays an important role in cellular energy homeostasis and in adenine nucleotide metabolism.
  Evidence for the pathway: by sequence model

Sub-pathway: AMP from adenine
Step 1 of 1: Adenine phosphoribosyltransferase, gene apt (SAV_6839), UniProt Q827T5, EC 2.4.2.7
  AMP + diphosphate = 5-phospho-alpha-D-ribose 1-diphosphate + adenine [RHEA:16609]
  Location: Cytoplasm
  Function: Catalyzes a salvage reaction resulting in the formation of AMP, that is energically less costly than de novo synthesis.
  Evidence for the pathway: by sequence model
